A biochemical reaction

[Equation]
Protein dithiol + NAD+ <=> Protein disulfide + NADH + H+

[Compounds]
NAD+ (C00003, C21H28N7O14P2)
NADH (C00004, C21H29N7O14P2)
H+ (C00080, H)
Protein dithiol (C02315, C7H11N3O3S2R2)
Protein disulfide (C02582, C7H9N3O3S2R2)

[Substrate-product pairs]
NAD+ / NADH (RC00001)
Protein dithiol / Protein disulfide (RC00013)

The reaction described above: protein-dithiol:NAD+ oxidoreductase
KEGG reaction R03913
Also called: NADH:protein-disulfide oxidoreductase

[Enzymes]
protein-disulfide reductase (EC 1.8.1.8)

[Comment]
see R03914 (NADPH)

[Cross-references]
RHEA: 18752
